Organism: Homo sapiens

Regulation collected from pathway and interaction resources:
1. AR (Androgen receptor) regulates transcription of [this gene product] [HTRIdb; PMID 20610535]

Intercellular roles and location: intracellular

Target: SYNPO2L
Identifier: Q9H987
Protein name: Synaptopodin 2-like protein